Metformin (part 3 of 3)
Mus musculus, Comparative Toxicogenomics Database, MeSH D008687

- Metformin inhibits the reaction [Olanzapine results in decreased cholesterol homeostasis], in Serum (PMID 32652086)
- Metformin inhibits the reaction [[Olanzapine results in decreased cholesterol homeostasis] which results in decreased abundance of Cholesterol, HDL], in Serum (PMID 32652086)
- Metformin inhibits the reaction [[Olanzapine results in decreased cholesterol homeostasis] which results in increased abundance of Cholesterol, LDL], in Serum (PMID 32652086)
- [Metformin co-treated with Ethinyl Estradiol] affects cholesterol metabolic process, in Liver (PMID 34058177)
- [[Metformin co-treated with Ethinyl Estradiol] affects cholesterol metabolic process] which results in increased abundance of Cholesterol, in Liver (PMID 34058177)
- Metformin inhibits the reaction [[Dietary Fats affects cholesterol metabolic process] which results in decreased abundance of Cholesterol, HDL], in Serum (PMID 36592823)
- Metformin inhibits the reaction [[Dietary Fats affects cholesterol metabolic process] which results in decreased abundance of Cholesterol, HDL], in Liver (PMID 36592823)
- Metformin inhibits the reaction [[Dietary Fats affects cholesterol metabolic process] which results in increased abundance of Cholesterol], in Serum (PMID 36592823)
- Metformin inhibits the reaction [[Dietary Fats affects cholesterol metabolic process] which results in increased abundance of Cholesterol], in Liver (PMID 36592823)
- Metformin inhibits the reaction [[Dietary Fats affects cholesterol metabolic process] which results in increased abundance of Cholesterol, LDL], in Serum (PMID 36592823)
- Metformin inhibits the reaction [[Dietary Fats affects cholesterol metabolic process] which results in increased abundance of Cholesterol, LDL], in Liver (PMID 36592823)
- Metformin inhibits the reaction [[[Streptozocin co-treated with Dietary Fats] affects cholesterol metabolic process] which results in decreased abundance of Cholesterol, HDL], in Serum (PMID 37337224)
- Metformin inhibits the reaction [[[Streptozocin co-treated with Dietary Fats] affects cholesterol metabolic process] which results in increased abundance of Cholesterol], in Serum (PMID 37337224)
- Metformin inhibits the reaction [[[Streptozocin co-treated with Dietary Fats] affects cholesterol metabolic process] which results in increased abundance of Cholesterol, LDL], in Serum (PMID 37337224)
- Metformin inhibits the reaction [Folic Acid results in increased collagen fibril organization], in Kidney (PMID 29380373)
- Metformin inhibits the reaction [[Streptozocin affects creatinine metabolic process] which results in increased abundance of Creatinine], in Serum (PMID 34649470)
- Metformin inhibits the reaction [Pentylenetetrazole results in increased detection of oxidative stress], in Brain (PMID 24802403)
- Metformin inhibits the reaction [[[sodium arsenate results in increased abundance of Arsenic] which results in increased detection of oxidative stress] which results in decreased abundance of Glutathione] (PMID 37759824)
- Metformin inhibits the reaction [[Streptozocin results in increased detection of oxidative stress] which results in increased abundance of Malondialdehyde], in Kidney (PMID 34649470)
- Metformin inhibits the reaction [Olanzapine results in increased fat pad development], in Intra-Abdominal Fat (PMID 32652086)
- Metformin inhibits the reaction [[[Streptozocin co-treated with Dietary Fats] affects fatty acid metabolic process] which results in increased abundance of Fatty Acids, Nonesterified], in Serum (PMID 37337224)
- Mannoheptulose inhibits the reaction [Metformin results in increased glucose 6-phosphate metabolic process], in Liver, Hepatocytes, Cells, Cultured (PMID 31974165)
- Mannoheptulose inhibits the reaction [[Metformin results in increased glucose 6-phosphate metabolic process] which results in increased abundance of Glucose-6-Phosphate], in Liver, Hepatocytes, Cells, Cultured (PMID 31974165)
- Metformin inhibits the reaction [[Glucose co-treated with S 4048] results in increased glucose 6-phosphate metabolic process], in Liver, Hepatocytes, Cells, Cultured (PMID 31974165)
- Metformin inhibits the reaction [[[Glucose co-treated with S 4048] results in increased glucose 6-phosphate metabolic process] which results in increased abundance of Glucose-6-Phosphate], in Liver, Hepatocytes, Cells, Cultured (PMID 31974165)
- Metformin inhibits the reaction [Glucose results in increased glucose 6-phosphate metabolic process], in Liver, Hepatocytes, Cells, Cultured (PMID 31974165)
- Metformin inhibits the reaction [[Glucose results in increased glucose 6-phosphate metabolic process] which results in increased abundance of Glucose-6-Phosphate], in Liver, Hepatocytes, Cells, Cultured (PMID 31974165)
- Metformin inhibits the reaction [RO-28-0450 results in increased glucose 6-phosphate metabolic process], in Liver, Hepatocytes, Cells, Cultured (PMID 31974165)
- Metformin inhibits the reaction [[RO-28-0450 results in increased glucose 6-phosphate metabolic process] which results in increased abundance of Glucose-6-Phosphate], in Liver, Hepatocytes, Cells, Cultured (PMID 31974165)
- Metformin results in increased glucose 6-phosphate metabolic process, in Liver, Hepatocytes, Cells, Cultured (PMID 31974165)
- [Metformin results in increased glucose 6-phosphate metabolic process] which results in decreased abundance of Glucose-6-Phosphate, in Liver, Hepatocytes, Cells, Cultured (PMID 31974165)
- Metformin inhibits the reaction [[Dietary Fats affects glucose homeostasis] which results in increased abundance of Glucose], in Blood (PMID 36375515)
- Metformin results in increased glucose homeostasis, in Plasma (PMID 29070885)
- [Metformin results in increased glucose homeostasis] which results in decreased abundance of Blood Glucose, in Plasma (PMID 29070885)
- Metformin inhibits the reaction [AGT protein results in decreased glutathione biosynthetic process], in Aorta (PMID 29499335)
- Metformin inhibits the reaction [Hydrogen Peroxide results in decreased glutathione biosynthetic process], in Aorta, Myocytes, Smooth Muscle, Cell Line, Cytosol (PMID 29499335)
- Metformin inhibits the reaction [Hydrogen Peroxide results in decreased glutathione biosynthetic process], in Aorta, Myocytes, Smooth Muscle, Cell Line, Mitochondria (PMID 29499335)
- Metformin inhibits the reaction [Carbon Tetrachloride results in decreased glutathione peroxidase activity], in Liver (PMID 24717679)
- Mannoheptulose inhibits the reaction [Metformin results in increased glyceraldehyde-3-phosphate metabolic process], in Liver, Hepatocytes, Cells, Cultured (PMID 31974165)
- Mannoheptulose inhibits the reaction [[Metformin results in increased glyceraldehyde-3-phosphate metabolic process] which results in increased abundance of Glyceraldehyde 3-Phosphate metabolite], in Liver, Hepatocytes, Cells, Cultured (PMID 31974165)
- Metformin promotes the reaction [[Glucose co-treated with S 4048] results in increased glyceraldehyde-3-phosphate metabolic process], in Liver, Hepatocytes, Cells, Cultured (PMID 31974165)
- Metformin promotes the reaction [[[Glucose co-treated with S 4048] results in increased glyceraldehyde-3-phosphate metabolic process] which results in increased abundance of Glyceraldehyde 3-Phosphate metabolite], in Liver, Hepatocytes, Cells, Cultured (PMID 31974165)
- Metformin promotes the reaction [[Glucose results in increased glyceraldehyde-3-phosphate metabolic process] which results in increased abundance of Glyceraldehyde 3-Phosphate metabolite], in Liver, Hepatocytes, Cells, Cultured (PMID 31974165)
- Metformin promotes the reaction [RO-28-0450 results in increased glyceraldehyde-3-phosphate metabolic process], in Liver, Hepatocytes, Cells, Cultured (PMID 31974165)
- Metformin promotes the reaction [[RO-28-0450 results in increased glyceraldehyde-3-phosphate metabolic process] which results in increased abundance of Glyceraldehyde 3-Phosphate metabolite], in Liver, Hepatocytes, Cells, Cultured (PMID 31974165)
- Aminooxyacetic Acid inhibits the reaction [Metformin inhibits the reaction [Dihydroxyacetone results in increased glycerol-3-phosphate metabolic process]], in Liver, Hepatocytes, Cells, Cultured (PMID 31974165)
- Aminooxyacetic Acid inhibits the reaction [Metformin inhibits the reaction [[Dihydroxyacetone results in increased glycerol-3-phosphate metabolic process] which results in increased abundance of alpha-glycerophosphoric acid]], in Liver, Hepatocytes, Cells, Cultured (PMID 31974165)
- Aminooxyacetic Acid inhibits the reaction [Metformin inhibits the reaction [[Glucose co-treated with Ethanol] results in increased glycerol-3-phosphate metabolic process]], in Liver, Hepatocytes, Cells, Cultured (PMID 31974165)
- Aminooxyacetic Acid inhibits the reaction [Metformin inhibits the reaction [[[Glucose co-treated with Ethanol] results in increased glycerol-3-phosphate metabolic process] which results in increased abundance of alpha-glycerophosphoric acid]], in Liver, Hepatocytes, Cells, Cultured (PMID 31974165)
- Aminooxyacetic Acid inhibits the reaction [Metformin inhibits the reaction [Glucose results in increased glycerol-3-phosphate metabolic process]], in Liver, Hepatocytes, Cells, Cultured (PMID 31974165)
- Aminooxyacetic Acid inhibits the reaction [Metformin inhibits the reaction [[Glucose results in increased glycerol-3-phosphate metabolic process] which results in increased abundance of alpha-glycerophosphoric acid]], in Liver, Hepatocytes, Cells, Cultured (PMID 31974165)
- Metformin inhibits the reaction [Dihydroxyacetone results in increased glycerol-3-phosphate metabolic process], in Liver, Hepatocytes, Cells, Cultured (PMID 31974165)
- Metformin inhibits the reaction [[Dihydroxyacetone results in increased glycerol-3-phosphate metabolic process] which results in increased abundance of alpha-glycerophosphoric acid], in Liver, Hepatocytes, Cells, Cultured (PMID 31974165)
- Metformin inhibits the reaction [[Glucose co-treated with Ethanol] results in increased glycerol-3-phosphate metabolic process], in Liver, Hepatocytes, Cells, Cultured (PMID 31974165)
- Metformin inhibits the reaction [[[Glucose co-treated with Ethanol] results in increased glycerol-3-phosphate metabolic process] which results in increased abundance of alpha-glycerophosphoric acid], in Liver, Hepatocytes, Cells, Cultured (PMID 31974165)
- Metformin inhibits the reaction [Glucose results in increased glycerol-3-phosphate metabolic process], in Liver, Hepatocytes, Cells, Cultured (PMID 31974165)
- Metformin inhibits the reaction [[Glucose results in increased glycerol-3-phosphate metabolic process] which results in increased abundance of alpha-glycerophosphoric acid], in Liver, Hepatocytes, Cells, Cultured (PMID 31974165)
- Metformin inhibits the reaction [Glycerol results in increased glycerol-3-phosphate metabolic process], in Liver, Hepatocytes, Cells, Cultured (PMID 31974165)
- Metformin inhibits the reaction [[Glycerol results in increased glycerol-3-phosphate metabolic process] which results in increased abundance of alpha-glycerophosphoric acid], in Liver, Hepatocytes, Cells, Cultured (PMID 31974165)
- Metformin affects the reaction [[protosappanin A co-treated with MYH6 protein modified form] affects glycolytic process], in Spleen, Dendritic Cells (PMID 31078745)
- Mannoheptulose inhibits the reaction [Metformin results in increased glycolytic process through fructose-6-phosphate], in Liver, Hepatocytes, Cells, Cultured (PMID 31974165)
- Metformin promotes the reaction [RO-28-0450 results in increased glycolytic process through fructose-6-phosphate], in Liver, Hepatocytes, Cells, Cultured (PMID 31974165)
- Metformin results in increased glycolytic process through fructose-6-phosphate, in Liver, Hepatocytes, Cells, Cultured (PMID 31974165)
- Mannoheptulose inhibits the reaction [Metformin results in increased glycolytic process through glucose-6-phosphate], in Liver, Hepatocytes, Cells, Cultured (PMID 31974165)
- Metformin results in increased glycolytic process through glucose-6-phosphate, in Liver, Hepatocytes, Cells, Cultured (PMID 31974165)
- Metformin inhibits the reaction [[[sodium arsenate results in increased abundance of Arsenic] which affects hemoglobin metabolic process] which results in increased abundance of Glycated Hemoglobin], in Blood (PMID 37759824)
- Metformin inhibits the reaction [Carbon Tetrachloride results in increased hydrogen peroxide biosynthetic process], in Liver (PMID 24717679)
- Metformin inhibits the reaction [Ethinyl Estradiol results in increased inflammatory response], in Liver (PMID 34058177)
- Metformin inhibits the reaction [[Dietary Fats affects insulin metabolic process] which results in increased abundance of Insulin], in Plasma (PMID 36375515)
- 3-benzyl-5-((2-nitrophenoxy)methyl)dihydrofuran-2(3H)-one inhibits the reaction [Metformin inhibits the reaction [lipopolysaccharide, E coli O55-B5 results in increased leukocyte migration involved in inflammatory response]], in Lung (PMID 29859833)
- dorsomorphin inhibits the reaction [Metformin inhibits the reaction [lipopolysaccharide, E coli O55-B5 results in increased leukocyte migration involved in inflammatory response]], in Lung (PMID 29859833)
- Metformin inhibits the reaction [lipopolysaccharide, E coli O55-B5 results in increased leukocyte migration involved in inflammatory response], in Lung (PMID 29859833)
- Metformin inhibits the reaction [AGT protein results in increased lipid biosynthetic process], in Aorta (PMID 29499335)
- Metformin inhibits the reaction [AGT protein results in increased lipid biosynthetic process], in Liver (PMID 29499335)
- Metformin inhibits the reaction [Hydrogen Peroxide results in increased lipid biosynthetic process], in Aorta, Myocytes, Smooth Muscle, Cell Line, Intracellular Space (PMID 29499335)
- Metformin inhibits the reaction [AGT protein results in increased lipid catabolic process], in Aorta (PMID 29499335)
- Metformin inhibits the reaction [AGT protein results in increased lipid catabolic process], in Liver (PMID 29499335)
- Metformin inhibits the reaction [Streptozocin results in increased lipid catabolic process], in Cerebral Cortex (PMID 28259689)
- Metformin inhibits the reaction [Streptozocin results in increased lipid catabolic process], in Hippocampus (PMID 28259689)
- Metformin inhibits the reaction [AGT protein results in increased lipid droplet formation], in Aorta (PMID 29499335)
- Metformin inhibits the reaction [AGT protein results in increased lipid droplet formation], in Liver (PMID 29499335)
- Metformin inhibits the reaction [[Streptozocin co-treated with Dietary Fats] results in increased lipid droplet formation], in Adipose Tissue, Brown, Adipocytes (PMID 37337224)
- Metformin inhibits the reaction [[Streptozocin co-treated with Dietary Fats] results in increased lipid droplet formation], in Epididymis, Adipose Tissue, White, Adipocytes (PMID 37337224)
- Metformin inhibits the reaction [[Dietary Fats results in increased lipid oxidation] which results in increased abundance of Malondialdehyde], in Serum (PMID 36592823)
- Metformin inhibits the reaction [[[sodium arsenate results in increased abundance of Arsenic] which results in increased lipid oxidation] which results in increased abundance of Malondialdehyde], in Serum (PMID 37759824)
- Metformin inhibits the reaction [[Streptozocin co-treated with Dietary Fats] results in decreased mitochondrion organization], in Epididymis, Adipose Tissue, White, Adipocytes (PMID 37337224)
- [[Metformin affects the susceptibility to Arsenic Trioxide] which results in increased negative regulation of mitochondrial electron transport, NADH to ubiquinone] which results in decreased NADH oxidation, in Hepatocytes, Cell Line (PMID 29095437)
- [imeglimin co-treated with Metformin] results in increased negative regulation of apoptotic process, in Insulin-Secreting Cells (PMID 37314160)
- Metformin inhibits the reaction [Doxorubicin results in increased negative regulation of ATP biosynthetic process], in Myocytes, Cardiac (PMID 37453608)
- SIRT3 protein promotes the reaction [Metformin inhibits the reaction [Cisplatin results in increased negative regulation of glucose import]], in Ear, Hair Cells, Auditory, Outer (PMID 36800006)
- Metformin inhibits the reaction [Olanzapine results in increased negative regulation of heat generation], in Body Regions (PMID 32652086)
- Metformin inhibits the reaction [[Olanzapine results in increased negative regulation of heat generation] which results in decreased temperature homeostasis], in Body Regions (PMID 32652086)
- [Metformin affects the susceptibility to Arsenic Trioxide] which results in increased negative regulation of mitochondrial electron transport, NADH to ubiquinone, in Hepatocytes, Cell Line (PMID 29095437)
- Metformin results in increased negative regulation of oxidative phosphorylation, in Hepatocytes, Cell Line (PMID 29095437)
- Metformin results in decreased phosphate ion homeostasis, in Liver, Hepatocytes, Cells, Cultured (PMID 31974165)
- [Metformin results in decreased phosphate ion homeostasis] which results in increased abundance of Phosphates, in Liver, Hepatocytes, Cells, Cultured (PMID 31974165)
- Deoxyglucose promotes the reaction [Metformin inhibits the reaction [Arsenic Trioxide results in increased positive regulation of apoptotic process]], in Hepatocytes, Cell Line (PMID 29095437)
- [imeglimin co-treated with Metformin] inhibits the reaction [Hydrogen Peroxide results in increased positive regulation of apoptotic process], in Insulin-Secreting Cells (PMID 37314160)
- [imeglimin co-treated with Metformin] inhibits the reaction [Palmitates results in increased positive regulation of apoptotic process], in Insulin-Secreting Cells (PMID 37314160)
- Metformin inhibits the reaction [Arsenic Trioxide results in increased positive regulation of apoptotic process], in Liver (PMID 29095437)
- Metformin inhibits the reaction [Arsenic Trioxide results in increased positive regulation of apoptotic process], in Hepatocytes, Cell Line (PMID 29095437)
- Metformin inhibits the reaction [Cisplatin results in increased positive regulation of apoptotic process], in Ear, Hair Cells, Auditory, Outer (PMID 36800006)
- SIRT3 protein promotes the reaction [Metformin inhibits the reaction [Cisplatin results in increased positive regulation of apoptotic process]], in Ear, Hair Cells, Auditory, Outer (PMID 36800006)
- [Metformin co-treated with Rotenone] results in increased positive regulation of autophagosome assembly, in Dopaminergic Neurons, Hybrid Cells (PMID 26031332)
- [imeglimin co-treated with Metformin] results in increased positive regulation of cell population proliferation, in Insulin-Secreting Cells (PMID 37314160)
- Metformin inhibits the reaction [Olanzapine results in increased positive regulation of eating behavior] (PMID 32652086)
- [Metformin co-treated with INS protein] results in increased positive regulation of glucose import, in Muscle, Skeletal, Muscle Cells, Cell Line (PMID 34302933)
- Metformin results in increased positive regulation of glycolytic process, in Hepatocytes, Cell Line (PMID 29095437)
- Metformin inhibits the reaction [Olanzapine results in increased positive regulation of insulin secretion], in Serum (PMID 32652086)
- Metformin inhibits the reaction [[Streptozocin co-treated with Niacinamide] results in increased positive regulation of lipid catabolic process], in Kidney (PMID 37120126)
- Metformin inhibits the reaction [Rotenone results in increased positive regulation of microglial cell activation], in Substantia Nigra (PMID 32189544)
- Metformin inhibits the reaction [Acetaminophen results in increased positive regulation of mitochondrial electron transport, NADH to ubiquinone], in Liver (PMID 27562556)
- Metformin inhibits the reaction [Olanzapine results in increased positive regulation of multicellular organism growth], in Body Regions (PMID 32652086)
- Metformin inhibits the reaction [Rotenone results in increased positive regulation of neuron death], in Substantia Nigra, Dopaminergic Neurons (PMID 32189544)
- dorsomorphin inhibits the reaction [Metformin inhibits the reaction [Lipopolysaccharides results in increased positive regulation of neutrophil differentiation]], in Blood (PMID 28096963)
- Metformin inhibits the reaction [Lipopolysaccharides results in increased positive regulation of neutrophil differentiation], in Blood (PMID 28096963)
- [Glucose co-treated with S 4048 co-treated with Metformin] results in increased positive regulation of protein autophosphorylation, in Liver, Hepatocytes, Cells, Cultured (PMID 31974165)
- dorsomorphin inhibits the reaction [Metformin results in increased positive regulation of protein serine/threonine kinase activity], in Heart (PMID 28096963)
- Metformin results in increased positive regulation of protein serine/threonine kinase activity, in Heart (PMID 28096963)
- Deoxyglucose promotes the reaction [Metformin inhibits the reaction [Arsenic Trioxide results in increased positive regulation of reactive oxygen species biosynthetic process]], in Hepatocytes, Cell Line (PMID 29095437)
- Metformin inhibits the reaction [Arsenic Trioxide results in increased positive regulation of reactive oxygen species biosynthetic process], in Hepatocytes, Cell Line (PMID 29095437)
- Metformin inhibits the reaction [Doxorubicin results in increased positive regulation of reactive oxygen species biosynthetic process], in Myocytes, Cardiac (PMID 37453608)
- Metformin inhibits the reaction [[Streptozocin results in increased release of cytochrome c from mitochondria] which results in increased transport of CYCS protein], in Kidney, Mitochondria (PMID 34649470)
- Metformin inhibits the reaction [Carbon Tetrachloride results in decreased superoxide dismutase activity], in Liver (PMID 24717679)
- Metformin inhibits the reaction [Streptozocin results in decreased superoxide dismutase activity], in Kidney (PMID 34649470)
- Metformin results in decreased tricarboxylic acid cycle, in Liver, Hepatocytes, Cells, Cultured (PMID 31974165)
- [Metformin results in decreased tricarboxylic acid cycle] which results in decreased chemical synthesis of Carbon Dioxide, in Liver, Hepatocytes, Cells, Cultured (PMID 31974165)
- Metformin inhibits the reaction [[[Dietary Sugars co-treated with Dietary Fats co-treated with Streptozocin] results in increased triglyceride biosynthetic process] which results in increased abundance of Triglycerides], in Serum (PMID 31743741)
- Metformin inhibits the reaction [[Dietary Fats affects triglyceride metabolic process] which results in increased abundance of Triglycerides], in Plasma (PMID 36375515)
- Metformin inhibits the reaction [[Dietary Fats affects triglyceride metabolic process] which results in increased abundance of Triglycerides], in Serum (PMID 36592823)
- Metformin inhibits the reaction [[Dietary Fats affects triglyceride metabolic process] which results in increased abundance of Triglycerides], in Liver (PMID 36592823)
- Metformin inhibits the reaction [[[Streptozocin co-treated with Dietary Fats] affects triglyceride metabolic process] which results in increased abundance of Triglycerides], in Serum (PMID 37337224)
- Metformin inhibits the reaction [AGT protein results in increased vasodilation], in Aorta, Thoracic (PMID 29499335)
- Metformin inhibits the reaction [AGT protein results in increased vasodilation], in Aorta, Abdominal (PMID 29499335)
